apratoxin intermediate-[PCP domain within AprK NRPS] (cpd48613) in ModelSEED biochemistry

formula C54H88N7O15PR2S2, charge 0; SMILES *[NH2+][C@@H](COP(=O)([O-])OCC(C)(C)[C@@H](O)C(=O)NCCC(=O)NCCSC(=O)[C@H]([C@@H](C)CC)N(C)C(=O)[C@H](C)N(C)C(=O)[C@H](Cc1ccc(OC)cc1)NC(=O)/C(C)=C/C1CSC([C@@H](C)[C@@H](O)C[C@H](C)C[C@H](O)C(C)(C)C)=N1)C(*)=O

MetaCyc Apratoxin-Intermediate-PCP-AprK

Formed in:
- S-Adenosyl-L-methionine + apratoxin intermediate-[PCPII domain within AprJ NRPS] + L-isoleucinyl-[PCP domain within AprK NRPS] <=> S-Adenosyl-homocysteine + 3 H+ + a holo-PCPII domain within [AprJ NRPS] + apratoxin intermediate-[PCP domain within AprK NRPS] (rxn57409)
Consumed in:
- apratoxin intermediate-[PCP domain within AprK NRPS] + L-prolyl-[PCP domain within AprLK NRPS] <=> H+ + a holo-PCP domain within [AprK NRPS] + apratoxin intermediate-[PCP domain within AprL NRPS] (rxn57970)